cellulose and hemicellulose degradation (cellulolosome)

Organisms with evidence: Acetivibrio cellulolyticus, Clostridium acetobutylicum, Clostridium cellulovorans, Pseudobacteroides cellulosolvens, Ruminiclostridium thermocellum, Ruminiclostridium thermocellum ATCC 27405, Ruminococcus albus, [Clostridium] cellulolyticum, [Clostridium] josui, [Clostridium] papyrosolvens
Source: MetaCyc
The source copy stores no step order; order and directions below are inferred from shared metabolites.

Steps:
1. a (1→4)-β-D-xylan + H2O => a (1->4)-β-D-xylan oligosaccharide (EC 3.2.1.M35, 3.2.1.M32, 3.2.1.8, 3.2.1.M34; 3.2.1.8-RXN)
   enzyme: endo-1,4-β-xylanase [Penicillium simplicissimum], encoded by xylanase (P56588)
   enzyme: endo-1,4-β-xylanase [Pseudobutyrivibrio xylanivorans], encoded by xyn11A (P83513)
   enzyme: endo-1,4-β-xylanase [Clostridium thermocellum], encoded by xynA (A3DJP0), xynY (A3DDW7), xynD (A3DIL1), xynZ (Cthe_1963), celJ (A3DD30), xynC (A3DGI0)
   enzyme: 1,4-β-D-xylan-xylanohydrolase [Thermotoga maritima], encoded by xynA (TM_0061); located in envelope
   enzyme: endo-1,4-β-xylanase [Aspergillus oryzae], encoded by xlnA (AO090120000026)
2. a feruloyl-polysaccharide + H2O => ferulate + a polysaccharide + H+ (EC 3.1.1.73; 3.1.1.73-RXN)
   enzyme: 4-hydroxy-3-methoxycinnamoyl-sugar hydrolase [Aspergillus niger], encoded by faeA (O42807)
   enzyme: feruloyl esterase [Clostridium thermocellum], encoded by xynY (A3DDW7), xynZ (Cthe_1963)
3. a xyloglucan + H2O => a xyloglucan cellotetraose (EC 3.2.1.-; RXN-12294)
   enzyme: xyloglucan-specific endo-β-1,4-glucanase [Clostridium thermocellum], encoded by xghA (Cthe_1398)

Genes (11): xylanase, xyn11A, xynA, xynY, xynD, xynZ, xlnA, celJ, xynC, faeA, xghA

Identifier: PWY-6784
Pathway class: Cellulose Degradation; Metabolic Clusters
Expected taxonomic range: Bacteria
References: PMID 18535148, 19107866, 10049808, 19616198, 15755956, 8316083, 17644599, 8905080, 16346009, 7568112, 12209002, 19618506, 19758121, 19159926, 10390637

Summary:
The strictly anaerobic, thermophilic bacterium Ruminiclostridium thermocellum is the microorganism with the fastest documented growth rate on the recalcitrant substrate crystalline cellulose [PMID 12209002]. Unlike fungal cellulases, Ruminiclostridium thermocellum is able to completely solubilize crystalline forms of cellulose such as cotton and avicel [PMID 16346009]. The organism achieves this remarkable ability by forming very large extracellular multi-enzyme complexes, known as cellulosomes. The complex has a diameter of 18 nm and a mass in excess of 2000 kDa [PMID 10390637]. Similar complexes are formed by related Clostridia (such as Clostridium acetobutylicum, [Clostridium] cellulolyticum, Clostridium cellulovorans, [Clostridium] josui and [Clostridium] papyrosolvens) and other anaerobic cellulose-degrading bacteria, such as Acetivibrio cellulolyticus, Pseudobacteroides cellulosolvens and Ruminococcus albus [PMID 19107866].

Although these bacteria cannot readily utilize carbohydrates other than cellodextrins [PMID 15755956], the cellulosome contains not just endo- and exo-cellulases but also a number of hemicellulolytic enzymes, including xylanases, non-glucanolytic polysaccharide hydrolases and lyases, feruloyl esterases etc. The function of the non-cellulolytic enzymes is presumably the unwrapping of the cellulose crystals from the covering matrix of lignin, pectin and hemicellulose.

The cellulosome is a modular complex. The center of the complex consists of a central non-catalytic protein known as the scaffoldin (CipA), which binds up to nine catalytic subunits [Wu88]. The attachment of each catalytic subunit is mediated by the interaction of its type I dockerin domain with one of the nine type I cohesin domains of CipA [PMID 7568112].

CipA is, in turn, bound to the cell surface by the interaction of its type II dockerin domain with the type II cohesin domain of one of three S-layer anchor proteins, SdbA, Orf2p, or OlpB [PMID 10049808]. Each of these anchor proteins contains a C-terminal S-layer homology module that mediates attachment to the bacterial cell surface, and a different number of type II cohesin modules capable of binding CipA molecules. Thus different anchoring scaffoldins form cellulosome complexes of differing sizes. The smallest one, anchoring scaffoldin SdbA, contains one cohesin domain, and thus binds one CipA molecule along with the nine catalytic units bound to it. The medium size anchoring scaffoldin Orf2p contains two cohesin domains and thus binds two CipA molecules and forms complexes with 18 catalytic units. The most abundant anchor protein is anchoring scaffoldin OlpB, which contains seven cohesin domains and forms complexes of up to 63 catalytic units.

In addition to nine type I cohesin domains and a type II dockerin domain, the CipA scaffoldin also contains a type III cellulose-binding module for attachment of the complex to cellulose [PMID 8316083]. Many of the catalytic units also contain carbohydrate-binding domains with differing specificities.

The exact composition of the cellulosomes depend on growth rate and the nature of substrates available. A 2007 experiment that compared the protein components of cellulosomes formed under conditions of growth on either β-D-cellobiose or avicel found significant differences [PMID 17644599]. Over 70 proteins that possess type I dockerin modules have been identified in the genome of Ruminiclostridium thermocellum ATCC 27405 [PMID 19758121].
